Pathway: L-lysine biosynthesis via DAP pathway
Organism: Actinobacillus pleuropneumoniae serotype 3 (strain JL03)

Class: Amino-acid biosynthesis

Sub-pathway: (S)-tetrahydrodipicolinate from L-aspartate
Step 3 of 4: 4-hydroxy-tetrahydrodipicolinate synthase, gene dapA (APJL_0911), UniProt B0BPI4, EC 4.3.3.7
  L-aspartate 4-semialdehyde + pyruvate = (2S,4S)-4-hydroxy-2,3,4,5-tetrahydrodipicolinate + H2O + H(+) [RHEA:34171]
  Location: Cytoplasm
  Evidence for the pathway: by sequence model
Step 4 of 4: 4-hydroxy-tetrahydrodipicolinate reductase, gene dapB (APJL_0680), UniProt B0BNW4, EC 1.17.1.8
  (S)-2,3,4,5-tetrahydrodipicolinate + NAD(+) + H2O = (2S,4S)-4-hydroxy-2,3,4,5-tetrahydrodipicolinate + NADH + H(+) [RHEA:35323]
  (S)-2,3,4,5-tetrahydrodipicolinate + NADP(+) + H2O = (2S,4S)-4-hydroxy-2,3,4,5-tetrahydrodipicolinate + NADPH + H(+) [RHEA:35331]
  Location: Cytoplasm
  Evidence for the pathway: by sequence model

Sub-pathway: LL-2,6-diaminopimelate from (S)-tetrahydrodipicolinate (succinylase route)
Step 3 of 3: Succinyl-diaminopimelate desuccinylase, gene dapE (APJL_1917), UniProt B0BTF3, EC 3.5.1.18
  N-succinyl-(2S,6S)-2,6-diaminopimelate + H2O = (2S,6S)-2,6-diaminopimelate + succinate [RHEA:22608]
  Cofactors: Zn(2+), Co(2+)
  Evidence for the pathway: by sequence model

Sub-pathway: DL-2,6-diaminopimelate from LL-2,6-diaminopimelate
Step 1 of 1: Diaminopimelate epimerase, gene dapF (APJL_1558), UniProt B0BRC5, EC 5.1.1.7
  (2S,6S)-2,6-diaminopimelate = meso-2,6-diaminopimelate [RHEA:15393]
  Location: Cytoplasm
  Evidence for the pathway: by sequence model
